# pyruvate decarboxylase

Organism: Saccharomyces cerevisiae S288C

## Subunits
Pyruvate decarboxylase isozyme 1 (PDC1, UniProt P06169), EC 4.1.1.-; 4.1.1.1. Major of three pyruvate decarboxylases (PDC1, PDC5, PDC6) implicated in the nonoxidative conversion of pyruvate to acetaldehyde and carbon dioxide during alcoholic fermentation. Most of the produced acetaldehyde is subsequently reduced to ethanol, but some is required for cytosolic acetyl-CoA production for biosynthetic pathways. The enzyme is also one of five 2-oxo acid decarboxylases (PDC1, PDC5, PDC6, ARO10, and THI3) able to decarboxylate more complex 2-oxo acids (alpha-ketoacids) than pyruvate, which seem mainly involved in amino acid catabolism. Here the enzyme catalyzes the decarboxylation of amino acids, which, in a first step, have been transaminated to the corresponding 2-oxo acids. In a third step, the resulting aldehydes are reduced to alcohols, collectively referred to as fusel oils or alcohols. Its preferred substrates are the transaminated amino acids valine, isoleucine, phenylalanine, and tryptophan, whereas leucine is no substrate. In a side-reaction the carbanionic intermediate (or active aldehyde) generated by decarboxylation or by activation of an aldehyde can react with an aldehyde via condensation (or carboligation) yielding a 2-hydroxy ketone, collectively called acyloins.
pyruvate decarboxylase 2 (PDC5, UniProt P16467), EC 4.1.1.-; 4.1.1.1. Second most abundant of three pyruvate decarboxylases (PDC1, PDC5, PDC6) implicated in the nonoxidative conversion of pyruvate to acetaldehyde and carbon dioxide during alcoholic fermentation. Most of the produced acetaldehyde is subsequently reduced to ethanol, but some is required for cytosolic acetyl-CoA production for biosynthetic pathways. The enzyme is also one of five 2-oxo acid decarboxylases (PDC1, PDC5, PDC6, ARO10, and THI3) able to decarboxylate more complex 2-oxo acids (alpha-keto-acids) than pyruvate, which seem mainly involved in amino acid catabolism. Here the enzyme catalyzes the decarboxylation of amino acids, which, in a first step, have been transaminated to the corresponding 2-oxo acids. In a third step, the resulting aldehydes are reduced to alcohols, collectively referred to as fusel oils or alcohols. Its preferred substrates are the transaminated amino acids valine, isoleucine, phenylalanine, and tryptophan, whereas leucine is no substrate. In a side-reaction the carbanionic intermediate (or active aldehyde) generated by decarboxylation or by activation of an aldehyde can react with an aldehyde via condensation (or carboligation) yielding a 2-hydroxy ketone, collectively called acyloins.
Pyruvate decarboxylase isozyme 3 (PDC6, UniProt P26263), EC 4.1.1.1. Minor of three pyruvate decarboxylases (PDC1, PDC5, PDC6) implicated in the nonoxidative conversion of pyruvate to acetaldehyde and carbon dioxide during alcoholic fermentation. Most of the produced acetaldehyde is subsequently reduced to ethanol, but some is required for cytosolic acetyl-CoA production for biosynthetic pathways. The enzyme is also one of five 2-oxo acid decarboxylases (PDC1, PDC5, PDC6, ARO10, and THI3) able to decarboxylate more complex 2-oxo acids (alpha-keto-acids) than pyruvate, which seem mainly involved in amino acid catabolism. Here the enzyme catalyzes the decarboxylation of amino acids, which, in a first step, have been transaminated to the corresponding 2-oxo acids. In a third step, the resulting aldehydes are reduced to alcohols, collectively referred to as fusel oils or alcohols. Its preferred substrates are the transaminated amino acids valine, isoleucine, phenylalanine, and tryptophan, whereas leucine is no substrate. In a side-reaction the carbanionic intermediate (or active aldehyde) generated by decarboxylation or by activation of an aldehyde can react with an aldehyde via condensation (or carboligation) yielding a 2-hydroxy ketone, collectively called acyloins. The expression level of this protein in the presence of fermentable carbon sources is so low that it can not compensate for the other two pyruvate decarboxylases to sustain fermentation.

## Reactions catalysed
Pyruvic acid + Hydrogen Ion => Carbon dioxide + Acetaldehyde